Reaction: NADH + H(+) + naphthalene-1,2-diol = (1R,2S)-1,2-dihydronaphthalene-1,2-diol + NAD(+)
Mass and charge balanced.
Compounds:
- NADH (MNXM10; chebi:57945), C21H27N7O14P2, charge -2, SMILES NC(=O)C1=CN([C@@H]2O[C@H](COP(=O)([O-])OP(=O)([O-])OC[C@H]3O[C@@H](N4C=NC5=C4N=CN=C5N)[C@H](O)[C@@H]3O)[C@@H](O)[C@H]2O)C=CC1
- H(+) (MNXM1; mnx:PROTON), H, charge 1, SMILES [H+]
- naphthalene-1,2-diol (MNXM842; chebi:17435), C10H8O2, charge 0, SMILES OC1=C(O)C2=CC=CC=C2C=C1
- (1R,2S)-1,2-dihydronaphthalene-1,2-diol (MNXM1690; chebi:44343), C10H10O2, charge 0, SMILES O[C@@H]1C2=C(C=CC=C2)C=C[C@@H]1O
- NAD(+) (MNXM8; chebi:57540), C21H26N7O14P2, charge -1, SMILES NC(=O)C1=CC=C[N+]([C@@H]2O[C@H](COP(=O)([O-])OP(=O)([O-])OC[C@H]3O[C@@H](N4C=NC5=C4N=CN=C5N)[C@H](O)[C@@H]3O)[C@@H](O)[C@H]2O)=C1

The same reaction in each source database:
- KEGG: cis-1,2-Dihydronaphthalene-1,2-diol + NAD+ <=> Naphthalene-1,2-diol + NADH + H+
- MetaCyc: (1R,2S)-1,2-dihydronaphthalene-1,2-diol + NAD+ => naphthalene-1,2-diol + NADH + H+
- Rhea: (1R,2S)-1,2-dihydronaphthalene-1,2-diol + NAD(+) = naphthalene-1,2-diol + NADH + H(+)
- ModelSEED: NAD + cis-1,2-Dihydronaphthalene-1,2-diol = NADH + H+ + 1,2-Naphthalenediol

Names: cis-1,2-dihydronaphthalene-1,2-diol:NAD+ 1,2-oxidoreductase; (+)-cis-naphthalene dihydrodiol dehydrogenase; R04115; cis-1,2-dihydro-1,2-dihydroxynaphthalene dehydrogenase; cis-dihydrodiol naphthalene dehydrogenase; naphthalene dihydrodiol dehydrogenase
EC numbers: 1.3.1.29 (cis-1,2-dihydro-1,2-dihydroxynaphthalene dehydrogenase)
Source identifiers: KEGG R04115, MetaCyc 1.3.1.29-RXN, Rhea 11832, ModelSEED rxn02877
MetaNetX MNXR108667
